Organism: Homo sapiens
Source: CollecTRI2
Regulator class: other regulator or complex
Content: signed links from curated resources and from text mining of abstracts (ExTRI2); counts in brackets are statements of an increase or a decrease

Targets with no sign in the literature, given a positive sign by the database's default rules (1):
- STAT1 (signal transducer and activator of transcription 1): TRRUST; PMID 11248027

Regulator: MCM5 (minichromosome maintenance complex component 5)
